Caption: Simplified presentation of 13C-labeling patterns of metabolites from incubation of cells with [2-13C]glucose representing the pentose phosphate pathway (PPP), glycolysis, and tricarboxylic acid (TCA) cycle activity. The circles symbolize the carbon backbone of the molecules. Dark grey circles mark the position of the label resulting from the PPP. Filled circles indicate that all the molecules are labeled in the position indicated. Half-filled circles indicate that 50% of the molecules formed are labeled in that position. Grey crosses mark the position of the label resulting from glycolysis. Complete crosses indicate that all the molecules are labeled in the position indicated. Demi-crosses indicate that half of the molecules are labeled in that position. Panel A displays glycolysis (right) and the PPP (left). Panel B displays labeling from acetyl CoA derived from either PPP or glycolysis in TCA cycle metabolites and glutamate and γ-amino butyric acid (GABA). Small circles indicate the molecules that are formed from the second turn of the TCA cycle. For simplicity, glyco-phosphates are not included, and only condensation of oxaloacetate with unlabeled acetyl CoA is shown for the second turn. α-KG, α-ketoglutarate; G-3-P, glyceraldehyde-3-phosphate.
Paper: Quantitative importance of the pentose phosphate pathway determined by incorporation of 13C from [2-13C]- and [3-13C]glucose into TCA cycle intermediates and neurotransmitter amino acids in functionally intact neurons. Eva M F Brekke, et al. J Cereb Blood Flow Metab. 2012 Sep;32(9):1788-1799. PMC3434630, F1
Pathway figure: Simplified presentation of 13C-labeling patterns of metabolites from incubation of cells with [2-13C]glucose representing the pentose phosphate pathway (PPP), glycolysis, and tricarboxylic acid (TCA) cycle activity
